# Fos-Jun-Nr3c1-Pou2f1-Stat3 complex
Organism: Rattus norvegicus
Source: CORUM 5.0

Subunits:
- Fos
- Jun
- Nr3c1
- Pou2f1
- Stat3